# TCFL5 (transcription factor like 5)

Organism: Homo sapiens
Source: CollecTRI
Content: signed transcription factor to target gene interactions collected from curated and text-mined resources

Repressed targets (1):
- CD2 (CD2 molecule): DoRothEA-A, GOA, HTRI, TRRUST; PMID 12923186

Targets with no sign in the literature, counted as activated by default (2):
- SLC10A2 (solute carrier family 10 member 2): ExTRI; PMID 18772362
- CLGN (calmegin): ExTRI, NTNU curated; PMID 15585666
